stearoyl-CoA(4-) (Homo sapiens): relations recorded in HumanCyc
Pathway Commons derived these pairs by rule from the database's reactions. Any PMIDs belong to those reactions, and may not test the pair.

stearoyl-CoA(4-) is used to produce N-octodecanoylsphinganine; cholesteryl stearate.
stearoyl-CoA(4-) reacts with cholesterol [PMID 2760547, 7822296, 9242919]; sphinganine(1+).